exopolysaccharide biosynthesis locus of Pseudomonas alkylphenolica (PUL0237)
============================================================

Experimentally studied polysaccharide utilization locus (dbCAN-PUL).
Substrate: exopolysaccharide
Direction: biosynthesis
Organism: Pseudomonas alkylphenolica
Genome: JX112360, 50-15402
Loci: AFP55600.1-AFP55610.1
Evidence: gene deletion mutant and growth assay
PMID: 24493568
CAZyme families: PL5
Paper: An alginate-like exopolysaccharide biosynthesis gene cluster involved in biofilm aerial structure formation by Pseudomonas alkylphenolia. 24493568, Appl Microbiol Biotechnol. 2014 May;98(9):4137-48. doi: 10.1007/s00253-014-5529-6. Epub 2014 Feb 4.

Pseudomonas alkylphenolia is known to form different types of multicellular structures depending on the environmental stimuli. Aerial structures formed during vapor p-cresol utilization are unique. Transposon mutants that showed a smooth colony phenotype failed to form a differentiated biofilm, including aerial structures and pellicles, and showed deficient surface spreading motility. The transposon insertion sites were located to a gene cluster designated epm (extracellular polymer matrix), which comprises 11 ORFs in the same transcriptional orientation. The putative proteins encoded by the genes in the epm cluster showed amino acid sequence homology to those found in the alginate biosynthesis gene clusters, e.g., in Pseudomonas aeruginosa at similarity levels of 32.3-86.4 %. This overall resemblance indicated that the epm gene cluster encodes proteins that mediate the synthesis of an exopolysaccharide composed of uronic acid(s) similar to alginate. Our preliminary results suggested that the epm-derived polymer is a substituted polymannuronic acid. Gene clusters homologous to the epm gene cluster are found in the genomes of a few species of the genera Pseudomonas, Alcanivorax, and Marinobacter. A mutational analysis showed that the epmJ and epmG genes encoding putative exopolysaccharide-modifying enzymes are required to form multicellular structures. An analysis of the activity of the promoter P epmD using a transcriptional fusion to the green fluorescence protein gene showed that the epm genes are strongly expressed at the tips of the specialized aerial structures. Our results suggested that the epm gene cluster is involved in the formation of a scaffold polysaccharide that is required to form multicellular structures in P. alkylphenolia.

Genes in order:

AFP55611.1, 51-458 (-): transcription factor, HTH_3,DBD-SUPERFAMILY + 0043707
epmD, 1113-2420 (+)
epm8, 2577-4100 (+): transporter, TC 4.D.1.1.9
emp44, 4116-5279 (+)
epmK, 5300-6751 (+)
epmE, 6748-8205 (+)
epmI, 8220-9647 (+): transporter, TC 2.A.50.2.1
epmJ, 9657-10751 (+)
epmF, 10771-11415 (+)
epmX, 11424-12818 (+)
epmL, 12809-13924 (+): CAZyme, PL5
epmG, 13942-15402 (+)